TRMT2A: pathway-derived functional interactions
Reactome functional interaction network. Organism: Homo sapiens.

TRMT2A is acted on by [expression control] SETDB1.